ethanol degradation I (ETOH-ACETYLCOA-ANA-PWY)

Organism: Pseudomonas aeruginosa PAO1
Source: PAMDB

Proteins:
alcohol dehydrogenase (Zn-dependent) (PA2119); probable alcohol dehydrogenase (Zn-dependent) (PA2158); probable alcohol dehydrogenase (Zn-dependent) (PA2188); probable alcohol dehydrogenase (Zn-dependent) (PA2275); S-(hydroxymethyl)glutathione dehydrogenase (frmA, PA3629); probable alcohol dehydrogenase (Zn-dependent) (PA4097); alcohol dehydrogenase (adhA, PA5427); Gamma-glutamyl-gamma-aminobutyraldehyde dehydrogenase (puuC, PA5312); probable aldehyde dehydrogenase (PA4899); probable aldehyde dehydrogenase (PA4189); probable aldehyde dehydrogenase (PA4073); 7-alpha-hydroxysteroid dehydrogenase (hdhA, PA4022); probable aldehyde dehydrogenase (PA3504); probable aldehyde dehydrogenase (PA2378); probable aldehyde dehydrogenase (PA2217); probable aldehyde dehydrogenase (PA2125); probable aldehyde dehydrogenase (PA1601); probable aldehyde dehydrogenase (PA1027); probable aldehyde dehydrogenase (PA0747); probable aldehyde dehydrogenase (PA0366); probable aldehyde dehydrogenase (PA0219); 3-Oxopropanoate dehydrogenase (bauC, PA0130)

Metabolites:
coenzyme+A; acetyl-CoA; NAD+; ethanol; acetaldehyde; NADH; H+